L-arginine biosynthesis in Aquifex aeolicus (strain VF5)

Class: Amino-acid biosynthesis

Sub-pathway: L-ornithine and N-acetyl-L-glutamate from L-glutamate and N(2)-acetyl-L-ornithine (cyclic)
Step 1 of 1: Arginine biosynthesis bifunctional protein ArgJ, gene argJ (aq_970), UniProt O67100, EC 2.3.1.35, 2.3.1.1
  N(2)-acetyl-L-ornithine + L-glutamate = N-acetyl-L-glutamate + L-ornithine [RHEA:15349]
  L-glutamate + acetyl-CoA = N-acetyl-L-glutamate + CoA + H(+) [RHEA:24292]
  Location: Cytoplasm
  Evidence for the pathway: by sequence model

Sub-pathway: N(2)-acetyl-L-ornithine from L-glutamate
Step 1 of 4: Arginine biosynthesis bifunctional protein ArgJ, gene argJ (aq_970), UniProt O67100, EC 2.3.1.35, 2.3.1.1
  N(2)-acetyl-L-ornithine + L-glutamate = N-acetyl-L-glutamate + L-ornithine [RHEA:15349]
  L-glutamate + acetyl-CoA = N-acetyl-L-glutamate + CoA + H(+) [RHEA:24292]
  Location: Cytoplasm
  Function: Catalyzes two activities which are involved in the cyclic version of arginine biosynthesis: the synthesis of N-acetylglutamate from glutamate and acetyl-CoA as the acetyl donor, and of ornithine by transacetylation between N(2)-acetylornithine and glutamate.
  Evidence for the pathway: by sequence model
Step 2 of 4: Acetylglutamate kinase, gene argB (aq_2068), UniProt O67848, EC 2.7.2.8
  N-acetyl-L-glutamate + ATP = N-acetyl-L-glutamyl 5-phosphate + ADP [RHEA:14629]
  Location: Cytoplasm
  Evidence for the pathway: by sequence model
Step 3 of 4: N-acetyl-gamma-glutamyl-phosphate reductase, gene argC (aq_1879), UniProt O67724, EC 1.2.1.38
  N-acetyl-L-glutamate 5-semialdehyde + phosphate + NADP(+) = N-acetyl-L-glutamyl 5-phosphate + NADPH + H(+) [RHEA:21588]
  Location: Cytoplasm
  Function: Catalyzes the NADPH-dependent reduction of N-acetyl-5-glutamyl phosphate to yield N-acetyl-L-glutamate 5-semialdehyde.
  Evidence for the pathway: by sequence model
Step 4 of 4: Acetylornithine aminotransferase, gene argD (aq_023), UniProt O66442, EC 2.6.1.11
  N(2)-acetyl-L-ornithine + 2-oxoglutarate = N-acetyl-L-glutamate 5-semialdehyde + L-glutamate [RHEA:18049]
  Cofactors: pyridoxal 5'-phosphate
  Location: Cytoplasm
  Evidence for the pathway: by sequence model

Sub-pathway: carbamoyl phosphate from bicarbonate
Step 1 of 1: Carbamoyl phosphate synthase small chain, gene carA (aq_410), UniProt O66727, EC 6.3.5.5
  hydrogencarbonate + L-glutamine + 2 ATP + H2O = carbamoyl phosphate + L-glutamate + 2 ADP + phosphate + 2 H(+) [RHEA:18633]
  L-glutamine + H2O = L-glutamate + NH4(+) [RHEA:15889]
  Function: Small subunit of the glutamine-dependent carbamoyl phosphate synthetase (CPSase). CPSase catalyzes the formation of carbamoyl phosphate from the ammonia moiety of glutamine, carbonate, and phosphate donated by ATP, constituting the first step of 2 biosynthetic pathways, one leading to arginine and/or urea and the other to pyrimidine nucleotides. The small subunit (glutamine amidotransferase) binds and cleaves glutamine to supply the large subunit with the substrate ammonia.
  Evidence for the pathway: by sequence model
Step 1 of 1: Carbamoyl phosphate synthase large chain, N-terminal section, gene carB1 (aq_2101), UniProt O67869, EC 6.3.4.16, 6.3.5.5
  hydrogencarbonate + L-glutamine + 2 ATP + H2O = carbamoyl phosphate + L-glutamate + 2 ADP + phosphate + 2 H(+) [RHEA:18633]
  hydrogencarbonate + NH4(+) + 2 ATP = carbamoyl phosphate + 2 ADP + phosphate + 2 H(+) [RHEA:18029]
  Cofactors: Mg(2+), Mn(2+)
  Function: Large subunit of the glutamine-dependent carbamoyl phosphate synthetase (CPSase). CPSase catalyzes the formation of carbamoyl phosphate from the ammonia moiety of glutamine, carbonate, and phosphate donated by ATP, constituting the first step of 2 biosynthetic pathways, one leading to arginine and/or urea and the other to pyrimidine nucleotides. The large subunit (synthetase) binds the substrates ammonia (free or transferred from glutamine from the small subunit), hydrogencarbonate and ATP and carries out an ATP-coupled ligase reaction, activating hydrogencarbonate by forming carboxy phosphate which reacts with ammonia to form carbamoyl phosphate.
  Evidence for the pathway: by similarity
Step 1 of 1: Carbamoyl phosphate synthase large chain, C-terminal section, gene carB2 (aq_1172), UniProt O67233, EC 6.3.4.16, 6.3.5.5
  hydrogencarbonate + L-glutamine + 2 ATP + H2O = carbamoyl phosphate + L-glutamate + 2 ADP + phosphate + 2 H(+) [RHEA:18633]
  hydrogencarbonate + NH4(+) + 2 ATP = carbamoyl phosphate + 2 ADP + phosphate + 2 H(+) [RHEA:18029]
  Cofactors: Mg(2+), Mn(2+)
  Evidence for the pathway: by similarity

Sub-pathway: L-arginine from L-ornithine and carbamoyl phosphate
Step 1 of 3: Ornithine carbamoyltransferase, gene argF (aq_1711), UniProt O67607, EC 2.1.3.3
  carbamoyl phosphate + L-ornithine = L-citrulline + phosphate + H(+) [RHEA:19513]
  Location: Cytoplasm
  Function: Reversibly catalyzes the transfer of the carbamoyl group from carbamoyl phosphate (CP) to the N(epsilon) atom of ornithine (ORN) to produce L-citrulline.
  Evidence for the pathway: by sequence model
Step 2 of 3: Argininosuccinate synthase, gene argG (aq_1140), UniProt O67213, EC 6.3.4.5
  L-citrulline + L-aspartate + ATP = 2-(N(omega)-L-arginino)succinate + AMP + diphosphate + H(+) [RHEA:10932]
  Location: Cytoplasm
  Evidence for the pathway: by sequence model
Step 3 of 3: Argininosuccinate lyase, gene argH (aq_1372), UniProt O67383, EC 4.3.2.1
  2-(N(omega)-L-arginino)succinate = fumarate + L-arginine [RHEA:24020]
  Location: Cytoplasm
  Evidence for the pathway: by sequence model
